Pathway figure: Canonical or classical NFKB pathway
Paper: Transcription Factors in the Cellular Response to Charged Particle Exposure. Christine E. Hellweg, et al. Front Oncol. 2016;6:61. PMC4800317, Figure 5
Possible Homo sapiens genes, matched automatically to the figure's text: TIRAP, MYD88, TOLLIP, IRAK4, IRAK1, BCR, TRADD, TRAF2, TRAF6, BCL10, MALT1, EIF2A

Caption: The canonical or classical NF-κB pathway. The binding of TNF-α to TNF-R leads to a rapid recruitment of TRADD, RIP1, TRAF2, TRAF5, c-IAP1, and c-IAP2. Formation of this complex triggers TRAF2/5 and c-IAP1/2 to catalyze polyubiquitination of RIP1 and autoubiquitination of TRAF2 and/or c-IAP1 (not shown). Modified RIP1 then recruits the TAK1/TAB1/TAB2 (only TAK1 shown) and IKKα/IKKβ/NEMO complexes, leading to TAK1 activation and TAK1-mediated activation of IKKβ. Upon IL-1 stimulation of IL-1R, proteins, such as MyD88, Tollip, IRAK-1, and IRAK-4, are recruited, leading to IRAK1/4-dependent binding of TRAF6 and Pellino. TRAF6 then undergoes autoubiquitination, whereas Pellino catalyzes IRAK1 ubiquitination. Ubiquitinated TRAF6 in turn serves as a platform to recruit the TAK1/TAB1/TAB2 complex, resulting in TAK1 activation and finally IKKβ activation. TLR signaling can be MyD88 dependent or independent through TRAM, TRIF, and RIP. Activated IKK then phosphorylates IκBα, resulting in its ubiquitination and degradation. This IκBα degradation allows p50:p65 dimer to translocate to the nucleus and activate the expression of genes involved in inflammation, innate immunity, and cell survival. Ultraviolet (UV) irradiation reduces IκB levels via activation of GCN2 or PERK, which phosphorylate the initiation factor elF2α, and via casein kinase 2 (CK2) and thymidine kinase (TK). Phosphorylated elF2α blocks IκB synthesis. The BCR and TCR are expressed by B- and T-lymphocytes and do not act one the same cell. Adapted from O’Dea and Hoffmann () and Habelhah ().
